Tyrosine  Tryptophan  and Phenylalanine Metabolism in Shewanella oneidensis MR-1
Subsystem of OptFlux repository model iSO783, a genome-scale metabolic model of Shewanella oneidensis MR-1. It holds 27 reactions and 30 genes.

1. 3 deoxy D arabino heptulosonate 7 phosphate synthetase, EC 4.1.2.15
   D Erythrose 4 phosphate + H2O + Phosphoenolpyruvate → 2 Dehydro 3 deoxy D arabino heptonate 7 phosphate + Phosphate  (cytosol)
   Genes: SO1361 or SO0756 or SO2646 or SO1367

2. 3 dehydroquinate synthase, EC 4.2.3.4
   2 Dehydro 3 deoxy D arabino heptonate 7 phosphate → 3 Dehydroquinate + Phosphate  (cytosol)
   Genes: SO0287

3. 3 dehydroquinate dehydratase, EC 4.2.1.10
   3 Dehydroquinate ⇌ 3 Dehydroshikimate + H2O  (cytosol)
   Genes: SO0512

4. shikimate dehydrogenase, EC 1.1.1.25
   3 Dehydroshikimate + H + Nicotinamide adenine dinucleotide phosphate reduced ⇌ Nicotinamide adenine dinucleotide phosphate + Shikimate  (cytosol)
   Genes: SO0040

5. shikimate kinase, EC 2.7.1.71
   ATP + Shikimate → ADP + H + Shikimate 5 phosphate  (cytosol)
   Genes: SO0286

6. 3 phosphoshikimate 1 carboxyvinyltransferase, EC 2.5.1.19
   Phosphoenolpyruvate + Shikimate 5 phosphate ⇌ 5 O 1 Carboxyvinyl 3 phosphoshikimate + Phosphate  (cytosol)
   Genes: SO2404

7. chorismate synthase, EC 4.2.3.5
   5 O 1 Carboxyvinyl 3 phosphoshikimate → Chorismate + Phosphate  (cytosol)
   Genes: SO3079

8. anthranilate synthase, EC 4.1.3.27
   Chorismate + L Glutamine → Anthranilate + L Glutamate + H + Pyruvate  (cytosol)
   Genes: SO3019 and SO3020

9. anthranilate phosphoribosyltransferase, EC 2.4.2.18
   Anthranilate + 5 Phospho alpha D ribose 1 diphosphate → Diphosphate + N 5 Phospho D ribosyl anthranilate  (cytosol)
   Genes: SO3021

10. phosphoribosylanthranilate isomerase irreversible, EC 5.3.1.24
   N 5 Phospho D ribosyl anthranilate → 1 2 Carboxyphenylamino 1 deoxy D ribulose 5 phosphate  (cytosol)
   Genes: SO3022

11. indole 3 glycerol phosphate synthase, EC 4.1.1.48
   1 2 Carboxyphenylamino 1 deoxy D ribulose 5 phosphate + H → C 3 Indolyl glycerol 3 phosphate + CO2 + H2O  (cytosol)
   Genes: SO3022

12. tryptophan synthase indoleglycerol phosphate, EC 4.2.1.20
   C 3 Indolyl glycerol 3 phosphate → Glyceraldehyde 3 phosphate + Indole  (cytosol)
   Genes: SO3024

13. tryptophan synthase indole, EC 4.2.1.20
   Indole + L Serine → H2O + L Tryptophan  (cytosol)
   Genes: SO3023

14. Tryptophanyl tRNA synthetase, EC 6.1.1.2
   ATP + tRNA Trp HOX + L Tryptophan → AMP + Diphosphate + L Tryptophanyl tRNA Trp  (cytosol)
   Genes: SO0294

15. phenylalanine transaminase, EC 2.6.1.58
   2 Oxoglutarate + L Phenylalanine ⇌ L Glutamate + Phenylpyruvate  (cytosol)
   Genes: SO2406 or SO2350

16. tyrosine transaminase, EC 2.6.1.5
   2 Oxoglutarate + L Tyrosine ⇌ 3 4 Hydroxyphenyl pyruvate + L Glutamate  (cytosol)
   Genes: SO2406 or SO2350

17. 4 hydroxyphenylpyruvate dioxygenase, EC 1.13.11.27
   3 4 Hydroxyphenyl pyruvate + O2 → CO2 + Homogentisate  (cytosol)
   Genes: SO1962

18. homogentisate 1 2 dioxygenase, EC 1.13.11.5
   Homogentisate + O2 → 4 Maleylacetoacetate + H  (cytosol)
   Genes: SO1963

19. maleylacetoacetate isomerase, EC 5.2.1.2
   4 Maleylacetoacetate → 4 Fumarylacetoacetate  (cytosol)
   Genes: SO1671

20. fumarylacetoacetase, EC 3.7.1.2
   4 Fumarylacetoacetate + H2O → Acetoacetate + Fumarate + H  (cytosol)
   Genes: SO1670

21. chorismate mutase, EC 5.4.99.5
   Chorismate → Prephenate  (cytosol)
   Genes: SO1367 or SO1362

22. prephenate dehydrogenase, EC 1.3.1.12
   Nicotinamide adenine dinucleotide + Prephenate → 3 4 Hydroxyphenyl pyruvate + CO2 + Nicotinamide adenine dinucleotide reduced  (cytosol)
   Genes: SO1362

23. prephenate dehydratase, EC 4.2.1.51
   H + Prephenate → CO2 + H2O + Phenylpyruvate  (cytosol)
   Genes: SO1367

24. phenylalanine 4 monooxygenase, EC 1.14.16.1
   O2 + L Phenylalanine + Tetrahydrobiopterin → 6 7 Dihydrobiopterin + H2O + L Tyrosine  (cytosol)
   Genes: SO1666

25. Tyrosyl tRNA synthetase, EC 6.1.1.1
   ATP + tRNA Tyr HOX + L Tyrosine → AMP + Diphosphate + L Tyrosyl tRNA Tyr  (cytosol)
   Genes: SO1315

26. phenylalanine ammonia lyase, EC 4.3.1.5
   L Phenylalanine → trans Cinnamate + Ammonium  (cytosol)
   Genes: SO4374 or SO3057

27. Phenylalanyl tRNA synthetase, EC 6.1.1.20
   ATP + L Phenylalanine + tRNA Phe HOX → AMP + L Phenylalanyl tRNA Phe + Diphosphate  (cytosol)
   Genes: SO2085 and SO2086